IFFO1 (intermediate filament family orphan 1)
Signalling relations curated in SPIKE. Organism: Homo sapiens.

- Interacts with: GFI1B (Y2H) [PMID 16713569]; ACAP1 (Y2H) [PMID 16189514]